Organism: Homo sapiens

Regulation collected from pathway and interaction resources:
1. ATM (Serine-protein kinase ATM) acts on [this gene product] [SPIKE; PMID 17525332]
2. Small molecules without a cited paper, each acts on [this gene product]: 11556711, 387447 [CancerDrugsDB]
3. Binding partners, no direction known: AR [CancerCellMap, Cui2007, HPRD, NetPath, Wang; PMID 11739747, 19325002]; MND1 [HINT, IntAct; PMID 16407260, 26496610, 33961781, 35271311]

Intercellular roles and location: intracellular
NetPath pathways: Androgen receptor (AR)

Target: PSMC3IP
Identifier: Q9P2W1
Protein name: Homologous-pairing protein 2 homolog